SSF2 (SGD:S000002720)
Organism: Saccharomyces cerevisiae S288C
Type: Gene Ontology causal activity model

Annotated activities:
- SSF2 acts in ribosomal large subunit assembly [mutant phenotype: PMID 11864606]
- SSF2 has rRNA binding [direct assay: PMID 11864606]
Other statements:
- SSF2 (located in nucleolus) [direct assay: PMID 12702244]